One subsystem of OptFlux repository model iHZ565, a genome-scale metabolic model of Sinorhizobium meliloti 1021: 48 reactions and 39 genes.

reaction | equation | compartment | EC | gene rule | PMID
nucleoside-diphosphate kinase (ATP:GDP) | ATP + GDP ⇌ ADP + GTP | cytosol | 2.7.4.6 | (SMc00595) or (SMc04005) | -
adenylate kinase | AMP + ATP ⇌ 2 ADP | cytosol | 2.7.4.3 | SMc01288 | -
GTP diphosphokinase | ATP + GTP → AMP + Guanosine 3'-diphosphate 5'-triphosphate + H+ | cytosol | 3.1.7.2 | SMc02659 | -
Guanosine 3'-diphosphate 5'-triphosphate | Guanosine 3'-diphosphate 5'-triphosphate + H2O ⇌ H+ + Phosphate + Guanosine 3',5'-bis(diphosphate) | cytosol | 3.6.1.11 | SMc00810 | -
guanosine-3',5'-bis(diphosphate) 3'-diphosphatase | H2O + Guanosine 3',5'-bis(diphosphate) → GDP + Diphosphate | cytosol | 3.1.7.2 | SMc02659 | -
5'-nucleotidase (dGMP) | dGMP + H2O → Deoxyguanosine + Phosphate | cytosol | 3.1.3.5 | (SMc02063) or (SMc04018) | -
purine-nucleoside phosphorylase (Deoxyguanosine) | Deoxyguanosine + Phosphate ⇌ 2-Deoxy-D-ribose 1-phosphate + Guanine | cytosol | 2.4.2.1 | SMc04123 | -
purine-nucleoside phosphorylase (Deoxyadenosine) | Deoxyadenosine + Phosphate ⇌ 2-Deoxy-D-ribose 1-phosphate + Adenine | cytosol | 2.4.2.1 | SMc04123 | -
purine-nucleoside phosphorylase (Deoxyinosine) | Deoxyinosine + Phosphate ⇌ 2-Deoxy-D-ribose 1-phosphate + Hypoxanthine | cytosol | 2.4.2.1 | SMc04123 | -
purine-nucleoside phosphorylase (Inosine) | Inosine + Phosphate ⇌ Hypoxanthine + alpha-D-Ribose 1-phosphate | cytosol | 2.4.2.1 | SMc04123 | -
hypoxanthine phosphoribosyltransferase (Hypoxanthine) | Hypoxanthine + 5-Phospho-alpha-D-ribose 1-diphosphate ⇌ IMP + Diphosphate | cytosol | 2.4.2.8 | SMc00719 | -
IMP dehydrogenase | H2O + IMP + Nicotinamide adenine dinucleotide → H+ + Nicotinamide adenine dinucleotide - reduced + Xanthosine 5'-phosphate | cytosol | 1.1.1.205 | SMc00815 | -
5'-nucleotidase (XMP) | H2O + Xanthosine 5'-phosphate → Phosphate + Xanthosine | cytosol | 3.1.3.5 | (SMc02063) or (SMc04018) | -
purine-nucleoside phosphorylase (Xanthosine) | Phosphate + Xanthosine ⇌ alpha-D-Ribose 1-phosphate + Xanthine | cytosol | 2.4.2.1 | SMc04123 | -
purine-nucleoside phosphorylase (Guanosine) | Guanosine + Phosphate ⇌ Guanine + alpha-D-Ribose 1-phosphate | cytosol | 2.4.2.1 | SMc04123 | -
guanine phosphoribosyltransferase | Guanine + 5-Phospho-alpha-D-ribose 1-diphosphate ⇌ GMP + Diphosphate | cytosol | 2.4.2.8 | (SMc00719) or (SMc02698) or (SMc00945) | -
guanylate kinase (GMP:ATP) | ATP + GMP ⇌ ADP + GDP | cytosol | 2.7.4.8 | SMc00577 | -
5'-nucleotidase (GMP) | GMP + H2O → Guanosine + Phosphate | cytosol | 3.1.3.5 | (SMc02063) or (SMc04018) | -
guanine deaminase | Guanine + H+ + H2O → Ammonium + Xanthine | cytosol | 3.5.4.3 | (SM_b20849) or (SM_b21293) | -
pyrophosphate phosphoribosyltransferase | 5-Phospho-alpha-D-ribose 1-diphosphate + Xanthine ⇌ Diphosphate + Xanthosine 5'-phosphate | cytosol | 2.4.2.8 | SMc00719 | -
GMP synthase | ATP + L-Glutamine + H2O + Xanthosine 5'-phosphate → AMP + L-Glutamate + GMP + 2 H+ + Diphosphate | cytosol | 6.3.5.2 | (SMc00394) or (SMc03236) | -
purine-nucleoside phosphorylase (Adenosine) | Adenosine + Phosphate ⇌ Adenine + alpha-D-Ribose 1-phosphate | cytosol | 2.4.2.1 | SMc04123 | -
adenine phosphoribosyltransferase (r) | Adenine + 5-Phospho-alpha-D-ribose 1-diphosphate ⇌ AMP + Diphosphate | cytosol | 2.4.2.7 | SMc02698 | -
adenine deaminase | Adenine + H+ + H2O → Hypoxanthine + Ammonium | cytosol | 3.5.4.2 | (SM_b21278) or (SMa1715) or (SMa1718) or (SMc01533) | -
IMP cyclohydrolase | H2O + IMP ⇌ 5-Formamido-1-(5-phospho-D-ribosyl)imidazole-4-carboxamide | cytosol | 3.5.4.10 | SMc04088 | -
5'-nucleotidase (IMP) | H2O + IMP → Inosine + Phosphate | cytosol | 3.1.3.5 | (SMc02063) or (SMc04018) | -
ADPribose diphosphatase | ADPribose + H2O → AMP + 2 H+ + alpha-D-Ribose 5-phosphate | cytosol | 3.6.1.13 | SMc03785 | -
phosphopentomutase | alpha-D-Ribose 5-phosphate → alpha-D-Ribose 1-phosphate | cytosol | 5.4.2.7 | SMc04119 | -
phosphoribosylpyrophosphate synthetase | ATP + alpha-D-Ribose 5-phosphate → AMP + H+ + 5-Phospho-alpha-D-ribose 1-diphosphate | cytosol | 2.7.6.1 | SMc02686 | -
glutamine phosphoribosyldiphosphate amidotransferase | L-Glutamine + H2O + 5-Phospho-alpha-D-ribose 1-diphosphate → L-Glutamate + Diphosphate + 5-Phospho-beta-D-ribosylamine | cytosol | 2.4.2.14 | SMc00554 | -
phosphoribosylglycinamide synthetase | ATP + Glycine + 5-Phospho-beta-D-ribosylamine → ADP + N1-(5-Phospho-D-ribosyl)glycinamide + H+ + Phosphate | cytosol | 6.3.4.13 | SMc00993 | -
phosphoribosylglycinamide formyltransferase, irreversible | 10-Formyltetrahydrofolate + N1-(5-Phospho-D-ribosyl)glycinamide → N2-Formyl-N1-(5-phospho-D-ribosyl)glycinamide + H+ + 5,6,7,8-Tetrahydrofolate | cytosol | 2.1.2.2 | SMc00614 | -
phosphoribosylformylglycinamidine synthase | ATP + N2-Formyl-N1-(5-phospho-D-ribosyl)glycinamide + L-Glutamine + H2O → ADP + 2-(Formamido)-N1-(5-phospho-D-ribosyl)acetamidine + L-Glutamate + H+ + Phosphate | cytosol | 6.3.5.3 | (SMc00488) or (SMc00493) or (SMc00494) | -
phosphoribosylaminoimidazole synthase | ATP + 2-(Formamido)-N1-(5-phospho-D-ribosyl)acetamidine → ADP + 5-amino-1-(5-phospho-D-ribosyl)imidazole + 2 H+ + Phosphate | cytosol | 6.3.3.1 | SMc00615 | -
phosphoribosylaminoimidazole carboxylase | 5-amino-1-(5-phospho-D-ribosyl)imidazole + CO2 ⇌ 5-amino-1-(5-phospho-D-ribosyl)imidazole-4-carboxylate + H+ | cytosol | 4.1.1.21 | (SMc04001) and (SMc04002) | -
phosphoribosylaminoimidazolesuccinocarboxamide synthase | 5-amino-1-(5-phospho-D-ribosyl)imidazole-4-carboxylate + L-Aspartate + ATP ⇌ (S)-2-[5-Amino-1-(5-phospho-D-ribosyl)imidazole-4-carboxamido]succinate + ADP + H+ + Phosphate | cytosol | 6.3.2.6 | SMc00495 | -
adenylosuccinate lyase | (S)-2-[5-Amino-1-(5-phospho-D-ribosyl)imidazole-4-carboxamido]succinate ⇌ 5-Amino-1-(5-Phospho-D-ribosyl)imidazole-4-carboxamide + Fumarate | cytosol | 4.3.2.2 | SMc00508 | -
phosphoribosylaminoimidazolecarboxamide formyltransferase | 10-Formyltetrahydrofolate + 5-Amino-1-(5-Phospho-D-ribosyl)imidazole-4-carboxamide → 5-Formamido-1-(5-phospho-D-ribosyl)imidazole-4-carboxamide + 5,6,7,8-Tetrahydrofolate | cytosol | 2.1.2.3 | SMc04088 | -
5'-nucleotidase (AMP) | AMP + H2O → Adenosine + Phosphate | cytosol | 3.1.3.5 | (SMc02063) or (SMc04018) | -
adenosine hydrolase | Adenosine + H2O → Adenine + D-Ribose | cytosol | 3.2.2.1 | SMc01105 | -
Adenosine deaminase | Adenosine + H+ + H2O → Inosine + Ammonium | cytosol | 3.5.4.4 | SMc04120 | -
5'-nucleotidase (dAMP) | dAMP + H2O ⇌ Deoxyadenosine + Phosphate | cytosol | 3.1.3.5 | (SMc02063) or (SMc04018) | -
Deoxyadenosine deaminase | Deoxyadenosine + H+ + H2O → Deoxyinosine + Ammonium | cytosol | 3.5.4.4 | SMc04120 | -
deoxyguanylate kinase (dGMP:ATP) | ATP + dGMP ⇌ ADP + dGDP | cytosol | 2.7.4.8 | SMc00577 | -
nucleoside-diphosphate kinase (ATP:dGDP) | ATP + dGDP ⇌ ADP + dGTP | cytosol | 2.7.4.6 | SMc00595 | -
Nucleoside triphosphate tripolyhydrolase | dGTP + H2O → Deoxyguanosine + Inorganic triphosphate | cytosol | 3.1.5.1 | SMc02074 | -
adenylate kinase (d form) | dAMP + dATP ⇌ 2 dADP | cytosol | 2.7.4.3 | SMc01288 | -
dATP:pyruvate O2-phosphotransferase | dADP + H+ + Phosphoenolpyruvate ⇌ dATP + Pyruvate | cytosol | 2.7.1.40 | (SMc04005) or (SMc00595) | -

Genes: SMc02074, SMc00595, SMc04005, SMc00719, SMc02698, SMc00945, SMc00810, SMc01288, SMc04123, SMc00993, SMc00815, SMc00577, SMc00508, SMc02063, SMc04018, SMc00495, SMc04001, SMc04002, SMc04088, SMc02659, SMc00488, SMc00493, SMc00494, SM_b20849, SM_b21293, SM_b21278, SMa1715, SMa1718, SMc01533, SMc01105, SMc00614, SMc03785, SMc00615, SMc00554, SMc00394, SMc03236, SMc04120, SMc04119, SMc02686

Subsystem: Purine Metabolism